Lclat1 (MGI:MGI:2684937)
Organism: Mus musculus
Type: Gene Ontology causal activity model

Annotated activities:
- Lclat1 has acyltransferase activity [direct assay: PMID 15152008]
Other statements:
- Lclat1 (located in endoplasmic reticulum) [direct assay: PMID 15152008]